APPL1: pathway-derived functional interactions
Reactome functional interaction network. Organism: Homo sapiens.

APPL1 acts on [catalysis] CASP3.
APPL1 inhibits (-) and is acted on by [activation, inhibition] AR.
APPL1 is acted on by [activation] AKT1.
APPL1 is acted on by [expression control] ESR1.
APPL1 is functionally linked, without direction, to [same complex, shared input] CASP9, DCC.